BOK: pathway-derived functional interactions
Reactome functional interaction network. Organism: Homo sapiens.

BOK acts on [catalysis] BAK1.
BOK is inhibited by (-) [inhibition] BCL2.